Drug: Diamorphine (BAN)
KEGG drug D07286
Also called: Heroin; Diacetylmorphine

## Properties
- Formula: C21H23NO5
- Exact mass: 369.1576
- Mol weight: 369.41

## Efficacy
- Analgesic, Opioid receptor agonist

## Targets
- OPRM1

## Pathways of the targets
- Neuroactive ligand-receptor interaction (hsa04080)

## Class
- Neuropsychiatric agent
- DG01564  Opioid receptor agonist
- DG01563  mu-Opioid receptor agonist
- Analgesic
- DG01984  Opioid analgesics

## Classification
- Anatomical Therapeutic Chemical (ATC) classification > N NERVOUS SYSTEM > N07 OTHER NERVOUS SYSTEM DRUGS > N07B DRUGS USED IN ADDICTIVE DISORDERS > N07BC Drugs used in opioid dependence > N07BC06 Diamorphine
- Drug groups > Neuropsychiatric agent > DG01564  Opioid receptor agonist > DG01563  mu-Opioid receptor agonist > DG01003  Diamorphine
- Drug groups > Analgesic > DG01984  Opioid analgesics > DG01003  Diamorphine
- Target-based classification of drugs > G Protein-coupled receptors > Rhodopsin family > Opioid > OPRM1
- Prodrugs [br08324.html]
- Narcotics and psychotropics in Japan [br08308.html] > Narcotics by Control Act Article 2 Table 1 (76 substances)

## Comment
- semi-synthetic opioids
- Active form of prodrug: Morphine
- Same as: C06534
- ATC code: N07BC06
- Chemical structure group: DG01003

## Cross-references
- CAS: 561-27-3
- PubChem: 51091623
- LigandBox: D07286
- NIKKAJI: J6.494G
